Reaction: 3 an oxidized adrenodoxin + aldosterone + 4 H2O = 21-hydroxyprogesterone + 3 O2 + 3 a reduced  adrenodoxin
Not balanced or not checked.

The same reaction in each source database:
- KEGG: 11-Deoxycorticosterone + 3 Reduced adrenal ferredoxin + 3 Oxygen <=> Aldosterone + 3 Oxidized adrenal ferredoxin + 4 H2O
- ModelSEED: 3 O2 + DOC + 3 Reduced adrenodoxin = 4 H2O + Aldosterone + 3 Oxidized adrenodoxin

Names: 11-deoxycorticosterone,reduced-adrenal-ferredoxin:oxygen oxidoreductase (11beta,18-hydroxylating); 11-deoxycorticosterone,reduced-adrenal-ferredoxin:oxygenoxidoreductase (11beta,18-hydroxylating); R08949; steroid 11beta-monooxygenase
EC numbers: 1.14.15.4 (steroid 11beta-monooxygenase)
Source identifiers: KEGG R08949, ModelSEED rxn14247
MetaNetX MNXR112439
